Slc7a1 (MGI:MGI:88117)
Organism: Mus musculus
Type: Gene Ontology causal activity model

Annotated activities:
- Slc7a1 has L-arginine transmembrane transporter activity [direct assay: PMID 8385111]
- Slc7a1 acts causally upstream of or within L-arginine transmembrane transport [direct assay: PMID 8195186]
Other statements:
- Slc7a1 (located in membrane) [curator inference: PMID 8385111]
- Slc7a1 (part of protein-containing complex) [sequence orthology: PMID 28246125]